Relations of Homo sapiens G6PC1 in Comparative Toxicogenomics Database, through Pathway Commons
Pathway Commons computed the links between genes from records about chemicals. Many just mean that two genes share a chemical or a treatment in the cited papers.

G6PC1 has its expression controlled by AHR [PMID 31520823]; ARNT [PMID 31520823]; ESR1; INS [PMID 24204015]; NR1I2 [PMID 24204015]; NR1I3 [PMID 21768169]; SGK2 [PMID 24204015]; SRC; TIPARP.
G6PC1 has its state changed by ADCYAP1 [PMID 19926922, 21768169]; ADCYAP1R1 [PMID 19926922, 21768169]; ADIPOQ [PMID 19081562, 21768169]; AKR1C3 [PMID 19010312, 20036328, 21768169]; AKR1C4 [PMID 21570127, 21768169]; BMP15 [PMID 21768169, 22366471]; BMP2 [PMID 20639315, 21768169, 23313114]; CGA [PMID 19501113, 20378682, 20926582, 21768169, 22451503]; CGB3 [PMID 8263139, 16085667, 18191855, 18832102, 19368227, 19541795 and 13 more]; CGB5 [PMID 8263139, 16085667, 18191855, 18832102, 19368227, 19541795 and 13 more]; CGB8 [PMID 8263139, 16085667, 18191855, 18832102, 19368227, 19541795 and 13 more]; COMT [PMID 15288375, 21768169]; CRH [PMID 17170093, 21768169]; CX3CL1 [PMID 18292196, 21768169]; CYP11A1 [PMID 11502818, 15819722, 21768169]; CYP19A1 [PMID 9435150, 16024248, 16030167, 16054388, 16569475, 21259292 and 4 more]; CYP1A1 [PMID 21768169, 31374317]; CYP2C19 [PMID 9714305, 21768169]; ESR1 [PMID 16061840, 21768169]; ESRRA [PMID 20351196, 21768169]; F2 [PMID 21768169, 22207716]; F2R [PMID 21768169, 22207716]; F2RL3 [PMID 21768169, 22207716]; FGF8 [PMID 21768169]; FGF9 [PMID 21768169, 22798350, 22872763].
G6PC1 has its state changed by FSHB [PMID 8263139, 17028438, 17099214, 17656051, 18325989, 18511507 and 23 more]; GDF9 [PMID 21768169, 22366471]; GNRH1 [PMID 19261682, 21768169]; GSTA1 [PMID 21768169, 23650189]; GSTA3 [PMID 18426392, 21768169, 23650189]; HSD17B1 [PMID 16054388, 18855374, 21768169]; HSD17B12 [PMID 16166196, 17280614, 17641292, 21768169]; HSD17B2 [PMID 16054388, 21768169]; HSD17B4 [PMID 16054388, 21768169]; HSD17B7 [PMID 16054388, 21768169]; HSD3B1 [PMID 16054388, 21768169]; IGF1 [PMID 17656051, 19081562, 21239528, 21315524, 21768169, 21885231 and 4 more]; IGF2 [PMID 21768169, 24055520]; LEP [PMID 19849856, 21768169]; LEPR [PMID 19849856, 21768169]; LHB [PMID 8263139, 16740971, 17154301, 19394185, 19617652, 19926922 and 9 more]; NAMPT [PMID 21768169, 23315983]; NOG [PMID 20639315, 21768169]; NR5A1 [PMID 20045459, 21768169]; PAEP [PMID 15852231, 21768169]; PAPPA [PMID 20130263, 21768169]; POMC [PMID 19489000, 21332028, 21768169]; PRL [PMID 2943108, 12650681, 21768169]; RAD50 [PMID 21520325, 21768169]; SMAD2 [PMID 21768169].
G6PC1 has its state changed by SMAD3 [PMID 21768169]; SULT1E1 [PMID 21768169]; TGFB1 [PMID 18511507, 18635743, 21768169]; TNF [PMID 16030167, 16891052, 19092986, 21768169]; VIP [PMID 19926922, 21768169].
G6PC1 is affected by 17beta-estradiol [PMID 20106945, 21632981, 21768169, 32145629]; 2,3,7,8-tetrachlorodibenzodioxine [PMID 17949056, 18163543, 18172886, 18178546, 19770486, 20106945 and 6 more]; 3,3',5-triiodo-L-thyronine [PMID 21815645]; 4,4'-sulfonyldiphenol [PMID 31121516]; Copper [PMID 20875833, 22465980]; Glucose [PMID 15767253, 19576170, 31974165, 36156098]; Lasiocarpine [PMID 32234424]; MeIQ [PMID 37005939]; MeIQx [PMID 37005939]; Mitotane [PMID 31312845]; Monobutylphthalate [PMID 34273429]; N-Nitrosopyrrolidine [PMID 32234424]; O-methyleugenol [PMID 32234424]; PhIP [PMID 37005939]; Rosiglitazone [PMID 25572481]; Thiamethoxam [PMID 32194361]; aflatoxin B1 [PMID 20106945, 27153756]; atorvastatin [PMID 24204015]; azoxystrobin [PMID 32194361]; benzo[a]pyrene [PMID 19770486, 20106945, 21632981, 32234424]; betulin [PMID 34500009]; bisphenol A [PMID 30903817]; bisphenol F [PMID 31121516]; bosentan [PMID 29761207]; carbendazim [PMID 32194361].
G6PC1 is affected by chlorpyrifos [PMID 32194361, 33994353]; clemizole [PMID 31312845]; clopidogrel [PMID 31312845]; colforsin daropate hydrochloride [PMID 30364229]; copper(II) sulfate [PMID 19549813]; cyclosporin A [PMID 19770486, 20106945, 25562108]; cyprodinil [PMID 32194361]; dexamethasone [PMID 15965953, 23166830, 26616219, 34273429, 37467946]; diethyl maleate [PMID 25270620, 30261343]; difenoconazole [PMID 32194361]; digoxigenin [PMID 29981919]; dihydroouabain [PMID 29981919]; dimethomorph [PMID 32194361]; endosulfan [PMID 26159488, 31520823]; enilconazole [PMID 32194361, 32201337]; epoxiconazole [PMID 32194361, 35436446]; ethoprophos [PMID 32194361]; fenofibrate [PMID 25572481]; fenpyroximate [PMID 32194361]; fipronil [PMID 32194361]; fludioxonil [PMID 32194361]; fluoxetine [PMID 33179799]; flusilazole [PMID 32194361]; fluvastatin [PMID 24204015]; fluxapyroxad [PMID 32194361].
G6PC1 is affected by ginsenoside Re [PMID 21971952]; leflunomide [PMID 30364229]; maneb [PMID 32194361]; metformin [PMID 33651899]; mifepristone [PMID 34273429]; mono(2-ethylhexyl) phthalate [PMID 31228551]; myclobutanil [PMID 32194361]; ochratoxin A [PMID 26341324]; paracetamol [PMID 15084756, 29067470, 29246445]; perfluorononanoic acid [PMID 32588087]; perfluorooctane-1-sulfonic acid [PMID 19162173, 32588087, 36864359]; perfluorooctanoic acid [PMID 19162173, 32588087]; phenobarbital [PMID 17381134, 19084549, 19162173, 19270015, 19482888, 21768169]; prochloraz [PMID 32194361]; progesterone [PMID 21768169]; propiconazole [PMID 32194361]; quercetin [PMID 21632981]; quinolin-8-ol [PMID 21632981]; rifampicin [PMID 24204015, 34689256]; simvastatin [PMID 24204015]; sodium arsenite [PMID 24535192, 24866292, 25610880, 29301061, 31532247]; strophanthidin [PMID 29981919]; sulconazole [PMID 31312845]; tebuconazole [PMID 30458266, 32194361]; teriflunomide [PMID 30364229].
G6PC1 is affected by thiram [PMID 32194361]; troglitazone [PMID 10446394, 11228057, 25572481]; urethane [PMID 28818685]; vanillic acid [PMID 33651899]; vanillin; withaferin A [PMID 37467946]; wortmannin [PMID 24535192].
G6PC1 is in a complex with ARNT; FOXO1; RORC.